RHEA:82243: chlorogenate caffeoyltransferase

Enzyme classification: EC 2.3.1.324, chlorogenate caffeoyltransferase
Equation: 2 chlorogenate = 3,5-di-O-caffeoyl quinate + L-quinate
Left side:
- 2 x chlorogenate: CHEBI:57644; formula C16H17O9, charge -1; SMILES O=C(/C=C/c1ccc(O)c(O)c1)O[C@@H]1C[C@](O)(C(=O)[O-])C[C@@H](O)[C@H]1O
Right side:
- 3,5-di-O-caffeoyl quinate: CHEBI:231591; formula C25H23O12, charge -1; SMILES O=C(/C=C/c1ccc(O)c(O)c1)O[C@@H]1C[C@](O)(C(=O)[O-])C[C@@H](OC(=O)/C=C/c2ccc(O)c(O)c2)[C@H]1O
- L-quinate [(−)-quinate]: CHEBI:29751; formula C7H11O6, charge -1; SMILES O=C([O-])[C@]1(O)C[C@@H](O)[C@@H](O)[C@H](O)C1
Reaction SMILES (left to right): O=C(/C=C/C1=CC(O)=C(O)C=C1)O[C@@H]1C[C@](O)(C(=O)[O-])C[C@@H](O)[C@H]1O.O=C(/C=C/C1=CC(O)=C(O)C=C1)O[C@@H]1C[C@](O)(C(=O)[O-])C[C@@H](O)[C@H]1O>>O=C(/C=C/C1=CC=C(O)C(O)=C1)O[C@@H]1C[C@](O)(C(=O)[O-])C[C@@H](OC(=O)/C=C/C2=CC(O)=C(O)C=C2)[C@H]1O.O=C([O-])[C@]1(O)C[C@@H](O)[C@@H](O)[C@H](O)C1
Status: approved, chemically balanced.
Cross-references: MetaCyc RXN-24465; KEGG R13431

Enzymes curated in Swiss-Prot (2 proteins, 2 organisms):
- Solanum lycopersicum (Tomato) (Lycopersicon esculentum): HQT, Hydroxycinnamoyl CoA quinate transferase (K4CB47; physiological direction left-to-right; experimental; PMID:25301886)
- Nicotiana tabacum (Common tobacco): HQT, Hydroxycinnamoyl CoA quinate transferase (Q70G33; physiological direction left-to-right; by similarity)

Literature: PMID:25301886
